A KEGG ortholog group

Functional classification:
- KEGG Orthology (KO) > Brite Hierarchies > Protein families: genetic information processing > Translation factors
- KEGG Orthology (KO) > Brite Hierarchies > Protein families: genetic information processing > Mitochondrial biogenesis
- Translation factors > Eukaryotic type > Initiation factors > MTIFs
- Translation factors > Prokaryotic type > Initiation factors
- Mitochondrial biogenesis > Mitochondrial DNA transcription, translation, and replication factors > Mitochondrial transcription and translation factors > Mitochondrial translation factors

Name of this ortholog: translation initiation factor IF-3
KEGG ortholog K02520
Symbol: infC, MTIF3

Genes in model organisms:
- Homo sapiens (human): MTIF3
- Mus musculus (house mouse): Mtif3
- Drosophila melanogaster (fruit fly): mIF3
- Arabidopsis thaliana (thale cress): AT2G24060, AT4G30690
- Escherichia coli K-12 MG1655: infC
- Bacillus subtilis subsp. subtilis 168: infC
- Rattus norvegicus (rat): Mtif3
- Danio rerio (zebrafish): mtif3
- Schizosaccharomyces pombe (fission yeast): mti3
- Oryza sativa japonica (Japanese rice): 4327978, 4330995
- Mycobacterium tuberculosis H37Rv: infC
- Pseudomonas aeruginosa PAO1: infC
- Synechocystis sp. PCC 6803: infC

Cross-references:
- COG: COG0290
- GO: 0003743

References:
- Simonetti A et al. A structural view of translation initiation in bacteria. Cell Mol Life Sci 66:423-36 (2009) doi:10.1007/s00018-008-8416-4
- Spremulli LL et al. Initiation and elongation factors in mammalian mitochondrial protein biosynthesis. Prog Nucleic Acid Res Mol Biol 77:211-61 (2004) doi:10.1016/S0079-6603(04)77006-3
- Koc EC and Spremulli LL. Identification of mammalian mitochondrial translational initiation factor 3 and examination of its role in initiation complex formation with natural mRNAs. J Biol Chem 277:35541-9 (2002) doi:10.1074/jbc.M202498200
